Stilbenes
Homo sapiens, Comparative Toxicogenomics Database, MeSH D013267

Stilbenes results in increased activity of protein:
- CASP3 (PMID 23059970)
- CASP9 (PMID 22293408)

Stilbenes results in decreased phosphorylation of protein:
- EIF4EBP1, RPS6KB1 (PMID 23059970)

Stilbenes analog results in decreased phosphorylation of protein:
- BAD (PMID 18449500)

Stilbenes analog affects the localization of protein:
- BAX (PMID 18449500)

Stilbenes analog results in decreased expression of mRNA:
- BCL2 (PMID 25980588)

Stilbenes analog results in decreased expression of protein:
- BCL2 (PMID 25980588)

Stilbenes analog results in increased activity of protein:
- CASP9 (PMID 25980588)

Stilbenes analog results in increased expression of mRNA:
- CDKN1B (PMID 25980588)

Stilbenes analog results in increased expression of protein:
- CDKN1B (PMID 25980588)

Stilbenes results in decreased expression of protein:
- SQSTM1 (PMID 23059970)

Stilbenes analog affects the activity of protein:
- STAT3 (PMID 25063218)

Stilbenes analog results in decreased activity of protein:
- STS (PMID 15597397)

Stilbenes results in increased expression of protein:
- TP53 (PMID 23059970)

Interactions in context:
- Stilbenes analog results in decreased phosphorylation of and results in decreased activity of AKT1 protein (PMID 18449500)
- ATG5 protein results in decreased susceptibility to Stilbenes (PMID 23059970)
- 2-(4-morpholinyl)-8-phenyl-4H-1-benzopyran-4-one promotes the reaction [Stilbenes analog affects the localization of BAX protein] (PMID 18449500)
- SB 203580 inhibits the reaction [Stilbenes analog affects the localization of BAX protein] (PMID 18449500)
- [Stilbenes results in increased expression of TP53 protein] which results in increased expression of BAX protein (PMID 23059970)
- Stilbenes inhibits the reaction [Hydrogen Peroxide results in increased expression of and results in increased activity of CASP3 protein] (PMID 22358095)
- [Stilbenes results in increased activity of CASP9 protein] which results in increased cleavage of CASP3 protein (PMID 22293408)
- Stilbenes analog inhibits the reaction [Tetrachlorodibenzodioxin results in increased expression of CYP1B1 mRNA] (PMID 18449500)
- Stilbenes analog results in decreased expression of and results in decreased phosphorylation of EGFR protein (PMID 25063218)
- Stilbenes promotes the reaction [Hydrogen Peroxide results in increased phosphorylation of and results in increased activity of MAPK1 protein] (PMID 22358095)
- Stilbenes promotes the reaction [Hydrogen Peroxide results in increased phosphorylation of and results in increased activity of MAPK3 protein] (PMID 22358095)
- Stilbenes results in decreased phosphorylation of and results in decreased activity of MTOR protein (PMID 23059970)
- Stilbenes inhibits the reaction [[Hydrogen Peroxide results in decreased activity of NOS3 protein] which results in decreased chemical synthesis of Nitric Oxide] (PMID 22358095)
- Stilbenes binds to and results in increased activity of NR1I3 protein alternative form (PMID 20869355)

Effects on cell and tissue processes:
- Stilbenes analog results in decreased cell population proliferation, in Epidermis, Cell Line, Tumor (PMID 25063218)
- Stilbenes affects epidermal growth factor receptor signaling pathway, in Epidermis, Keratinocytes, Cells, Cultured (PMID 23210792)
- Stilbenes affects negative regulation of cytokine production involved in inflammatory response, in Epidermis, Keratinocytes, Cells, Cultured (PMID 23210792)
- Stilbenes analog results in increased positive regulation of apoptotic process, in Hep G2 Cells (PMID 25980588)
- Stilbenes analog results in increased positive regulation of cell death, in Neural Stem Cells, Cell Line, Tumor (PMID 25980588)
- Stilbenes analog results in increased positive regulation of cell death, in MCF-7 Cells (PMID 25980588)
- Stilbenes analog results in increased positive regulation of cell death, in U937 Cells (PMID 25980588)
- Stilbenes analog results in decreased positive regulation of cell population proliferation, in Foreskin, Melanocytes, Cells, Cultured (PMID 29042215)
- Stilbenes analog results in decreased positive regulation of G1/S transition of mitotic cell cycle, in Hep G2 Cells (PMID 25980588)
- Stilbenes affects positive regulation of I-kappaB kinase/NF-kappaB signaling, in Epidermis, Keratinocytes, Cells, Cultured (PMID 23210792)
- Stilbenes analog results in decreased positive regulation of mitochondrial membrane potential, in Hep G2 Cells (PMID 25980588)
- Stilbenes analog results in increased positive regulation of release of cytochrome c from mitochondria, in Hep G2 Cells (PMID 25980588)
